Organism: Schizosaccharomyces pombe
Source: Gene Ontology annotations (PomBase)

Targets (1):
- php4 (SPBC16E9.01c), CCAAT-binding factor complex repressor Php4: target of ubiquitin protein ligase activity, experiment, during or as part of single-celled organism vegetative growth phase, PMID 38272226

Protein: hul6
Regulator gene: SPAC12B10.01c, ubiquitin-protein ligase E3
